Reaction: Phosphatidylglycerol + Membrane-derived-oligosaccharide D-glucose = 1,2-Diacyl-sn-glycerol + Membrane-derived-oligosaccharide 6-(glycerophospho)-D-glucose
Not balanced or not checked.
Compounds:
- Phosphatidylglycerol (MNXM725992; seedM:cpd11652), C8H12O10P*2, charge -1, SMILES [*]C(=O)OC[C@H](COP(=O)([O-])OC[C@@H](O)CO)OC([*])=O
- Membrane-derived-oligosaccharide D-glucose (MNXM8866; keggC:C04566)
- 1,2-Diacyl-sn-glycerol (MNXM738572; seedM:cpd19004), C5H6O5*2, charge 0, SMILES [*]C(=O)OCC(CO)OC([*])=O
- Membrane-derived-oligosaccharide 6-(glycerophospho)-D-glucose (MNXM8865; keggC:C04809)

The same reaction in each source database:
- ModelSEED: Phosphatidylglycerol + Membrane-derived-oligosaccharide D-glucose = Membrane-derived-oligosaccharide 6-(glycerophospho)-D-glucose + 1,2-Diacyl-sn-glycerol

Names: Phosphatidylglycerol:membrane-derived-oligosaccharide-D-glucose glycerophosphotransferase

Source identifiers: ModelSEED rxn39468
MetaNetX MNXR182968
